# Aldoxorubicin
KEGG drug group DG01726

[Class]
  Antineoplastic
  DG01682  Anthracycline antineoplastic

[Members]
  D10383  Aldoxorubicin (USAN/INN)
  D10384  Aldoxorubicin Hydrochloride (USAN)
